# carboxypeptidase A, invertebrate
KEGG ortholog K01290
Symbol: CPAN
EC: 3.4.17.-

Functional classification
* KEGG Orthology (KO) > Brite Hierarchies > Protein families: metabolism > Peptidases and inhibitors
* Peptidases and inhibitors > Metallo peptidases > Family M14: carboxypeptidase A family

Genes in model organisms
* Drosophila melanogaster (fruit fly): CG7025

Cross-references
* GO: 0004181

References
* Sui YP et al. Characterization and influences of classical insect hormones on the expression profiles of a molting carboxypeptidase A from the cotton bollworm (Helicoverpa armigera). Insect Mol Biol 18:353-63 (2009) doi:10.1111/j.1365-2583.2009.00879.x
